3-oxochola-4,6-dien-24-oate (cpd41568) in ModelSEED biochemistry

formula C24H33O3, charge -1; SMILES C[C@H](CCC(=O)[O-])[C@H]1CC[C@H]2[C@@H]3C=CC4=CC(=O)CC[C@]4(C)[C@H]3CC[C@]12C; InChIKey CREVIXFSUWYGRJ-IHMUCKAYSA-M

Synonyms: 3-oxo-delta4,6-7-deoxy-chenodeoxycholate; 3-oxochol-4,6-dienoate

MetaCyc CPD-23237; ChEBI 87748

Formed in:
- 7alpha-hydroxy-3-oxochol-4-en-24-oate => H2O + 3-oxochola-4,6-dien-24-oate (rxn52468)
- NAD + 3-oxochol-4-en-24-oate <=> NADH + H+ + 3-oxochola-4,6-dien-24-oate (rxn58181)
- 7beta-hydroxy-3-oxochol-4-enate => H2O + 3-oxochola-4,6-dien-24-oate (rxn59877)